Ficusin
Homo sapiens, Comparative Toxicogenomics Database, MeSH D005363

Ficusin results in increased expression of mRNA:
- ATF4, ATF6, DDIT3, EIF2A, HSPA5 (PMID 31364909)

Ficusin results in increased expression of protein:
- ATF6, BAX, DDIT3, HSPA5 (PMID 31364909)

Ficusin results in increased activity of protein:
- CASP3, CASP8 (PMID 31364909)

Ficusin results in increased phosphorylation of protein:
- EIF2AK3, MAPK8 (PMID 31364909)

Ficusin results in decreased expression of protein:
- MTOR, NFE2L2 (PMID 35597499)

Ficusin binds to protein:
- ABL1 (PMID 35597499)

Interactions in context:
- 4-phenylbutyric acid inhibits the reaction [Ficusin results in increased expression of ATF4 mRNA] (PMID 31364909)
- 4-phenylbutyric acid inhibits the reaction [Ficusin results in increased expression of ATF6 mRNA] (PMID 31364909)
- 4-phenylbutyric acid inhibits the reaction [Ficusin results in increased expression of ATF6 protein] (PMID 31364909)
- 4-phenylbutyric acid inhibits the reaction [Ficusin results in increased expression of BAX protein] (PMID 31364909)
- 4-phenylbutyric acid inhibits the reaction [Ficusin results in increased activity of CASP3 protein] (PMID 31364909)
- 4-phenylbutyric acid inhibits the reaction [Ficusin results in increased activity of CASP8 protein] (PMID 31364909)
- 4-phenylbutyric acid inhibits the reaction [Ficusin results in increased expression of DDIT3 mRNA] (PMID 31364909)
- 4-phenylbutyric acid inhibits the reaction [Ficusin results in increased expression of EIF2A mRNA] (PMID 31364909)
- 4-phenylbutyric acid inhibits the reaction [Ficusin results in increased phosphorylation of EIF2AK3 protein] (PMID 31364909)
- 4-phenylbutyric acid inhibits the reaction [Ficusin results in increased expression of HSPA5 mRNA] (PMID 31364909)
- 4-phenylbutyric acid inhibits the reaction [Ficusin results in increased expression of HSPA5 protein] (PMID 31364909)
- 4-phenylbutyric acid inhibits the reaction [Ficusin results in increased phosphorylation of MAPK8 protein] (PMID 31364909)
- 5-(3-(4-fluorophenyl)-1-phenyl-1H-pyrazol-4-yl)-2,4-imidazolidinedione inhibits the reaction [Ficusin results in decreased expression of MTOR protein] (PMID 35597499)
- [Imatinib Mesylate co-treated with Ficusin] results in decreased expression of MTOR protein (PMID 35597499)
- 5-(3-(4-fluorophenyl)-1-phenyl-1H-pyrazol-4-yl)-2,4-imidazolidinedione inhibits the reaction [Ficusin results in decreased expression of NFE2L2 protein] (PMID 35597499)
- [Imatinib Mesylate co-treated with Ficusin] results in decreased expression of NFE2L2 protein (PMID 35597499)

Effects on cell and tissue processes:
- 4-phenylbutyric acid inhibits the reaction [Ficusin results in increased apoptotic process], in Hep G2 Cells (PMID 31364909)
- Ficusin results in increased apoptotic process, in Hep G2 Cells (PMID 31364909)
- 4-phenylbutyric acid inhibits the reaction [Ficusin results in increased cell death], in Hep G2 Cells (PMID 31364909)
- Ficusin results in increased cell death, in Hep G2 Cells (PMID 31364909)
- Ficusin results in decreased cellular metabolic process, in Hep G2 Cells (PMID 35597499)
- Ficusin results in decreased cellular metabolic process, in Liver, Cell Line (PMID 35597499)
- Ficusin affects reactive oxygen species metabolic process, in Liver, Cell Line (PMID 35597499)
- [Ficusin affects reactive oxygen species metabolic process] which results in increased abundance of Reactive Oxygen Species, in Liver, Cell Line (PMID 35597499)
- [Imatinib Mesylate co-treated with Ficusin] affects reactive oxygen species metabolic process, in Liver, Cell Line (PMID 35597499)
- [[Imatinib Mesylate co-treated with Ficusin] affects reactive oxygen species metabolic process] which results in increased abundance of Reactive Oxygen Species, in Liver, Cell Line (PMID 35597499)
